Pathway: thiamine diphosphate biosynthesis
Organism: Pseudomonas putida (strain ATCC 47054 / DSM 6125 / CFBP 8728 / NCIMB 11950 / KT2440)

Class: Cofactor biosynthesis

Member: Phosphomethylpyrimidine synthase, gene thiC (PP_4922), UniProt Q88DA5, EC 4.1.99.17
  5-amino-1-(5-phospho-beta-D-ribosyl)imidazole + S-adenosyl-L-methionine = 4-amino-2-methyl-5-(phosphooxymethyl)pyrimidine + CO + 5'-deoxyadenosine + formate + L-methionine + 3 H(+) [RHEA:24840]
  Cofactors: [4Fe-4S] cluster
  Function: Catalyzes the synthesis of the hydroxymethylpyrimidine phosphate (HMP-P) moiety of thiamine from aminoimidazole ribotide (AIR) in a radical S-adenosyl-L-methionine (SAM)-dependent reaction.
  Evidence for the pathway: by sequence model
Member: Thiazole synthase, gene thiG (PP_5104), UniProt Q88CS6, EC 2.8.1.10
  [ThiS sulfur-carrier protein]-C-terminal-Gly-aminoethanethioate + 2-iminoacetate + 1-deoxy-D-xylulose 5-phosphate = [ThiS sulfur-carrier protein]-C-terminal Gly-Gly + 2-[(2R,5Z)-2-carboxy-4-methylthiazol-5(2H)-ylidene]ethyl phosphate + 2 H2O + H(+) [RHEA:26297]
  Location: Cytoplasm
  Evidence for the pathway: by sequence model
Member: tRNA sulfurtransferase, gene thiI (PP_5045), UniProt Q88CY4, EC 2.8.1.4
  [ThiI sulfur-carrier protein]-S-sulfanyl-L-cysteine + a uridine in tRNA + 2 reduced [2Fe-2S]-[ferredoxin] + ATP + H(+) = [ThiI sulfur-carrier protein]-L-cysteine + a 4-thiouridine in tRNA + 2 oxidized [2Fe-2S]-[ferredoxin] + AMP + diphosphate [RHEA:24176]
  [ThiS sulfur-carrier protein]-C-terminal Gly-Gly-AMP + S-sulfanyl-L-cysteinyl-[cysteine desulfurase] + AH2 = [ThiS sulfur-carrier protein]-C-terminal-Gly-aminoethanethioate + L-cysteinyl-[cysteine desulfurase] + A + AMP + 2 H(+) [RHEA:43340]
  Location: Cytoplasm
  Function: Catalyzes the ATP-dependent transfer of a sulfur to tRNA to produce 4-thiouridine in position 8 of tRNAs, which functions as a near-UV photosensor. Also catalyzes the transfer of sulfur to the sulfur carrier protein ThiS, forming ThiS-thiocarboxylate. This is a step in the synthesis of thiazole, in the thiamine biosynthesis pathway. The sulfur is donated as persulfide by IscS.
  Evidence for the pathway: by sequence model
Member: Glycine oxidase, gene thiO (PP_0612), UniProt Q88Q83, EC 1.4.3.19
  glycine + O2 + H2O = glyoxylate + H2O2 + NH4(+) [RHEA:11532] PMID:26875494
  sarcosine + O2 + H2O = methylamine + glyoxylate + H2O2 [RHEA:15165] PMID:26875494
  Cofactors: FAD
  Evidence for the pathway: curator inference (PMID:26875494)

Sub-pathway: thiamine phosphate from 4-amino-2-methyl-5-diphosphomethylpyrimidine and 4-methyl-5-(2-phosphoethyl)-thiazole
Step 1 of 1: Thiamine-phosphate synthase, gene thiE (PP_4783), UniProt Q88DP1, EC 2.5.1.3
  2-[(2R,5Z)-2-carboxy-4-methylthiazol-5(2H)-ylidene]ethyl phosphate + 4-amino-2-methyl-5-(diphosphooxymethyl)pyrimidine + 2 H(+) = thiamine phosphate + CO2 + diphosphate [RHEA:47844]
  2-(2-carboxy-4-methylthiazol-5-yl)ethyl phosphate + 4-amino-2-methyl-5-(diphosphooxymethyl)pyrimidine + 2 H(+) = thiamine phosphate + CO2 + diphosphate [RHEA:47848]
  4-methyl-5-(2-phosphooxyethyl)-thiazole + 4-amino-2-methyl-5-(diphosphooxymethyl)pyrimidine + H(+) = thiamine phosphate + diphosphate [RHEA:22328]
  Cofactors: Mg(2+)
  Function: Condenses 4-methyl-5-(beta-hydroxyethyl)thiazole monophosphate (THZ-P) and 2-methyl-4-amino-5-hydroxymethyl pyrimidine pyrophosphate (HMP-PP) to form thiamine monophosphate (TMP).
  Evidence for the pathway: by sequence model
